Activation of NLRP3 inflammasome by SARS-CoV-2
Organism: Homo sapiens. WikiPathways WP4876.
Classified as: interleukin-1 signaling pathway; regulatory pathway; viral infectious disease; severe acute respiratory syndrome; COVID-19

Orf3a from SARS-CoV has been shown to bind TRAF3 and activate the NLRP3 inflammasome. The activation occurs at two points. First, by ubiquinating NF-kB (p105) to stimulate its proteolytic processing into mature NF-kB (p50), which can then go on to promote the transcription of pro-IL-1B together with RELA (p65). And second, by ubiquitinating ASC (PYCARD) in the NLRP3 inflammasome, which leads to its degradtion and the activation of caspase-1 (CASP1) that goes on to catalyze the production of mature IL-1B, leading to a cytokine storm. While Orf3a of SARS-CoV-2 only has 72.7% sequence identity with that of SARS-CoV, the TRAF3 binding motif PxQxS is 100% conserved (https://alexanderpico.github.io/SARS-CoV-2_Alignments/#Orf3a). Chloroquine, a multi-functional antiviral, decreases the production of IL-1B by affecting "the processing of primary transcripts in the nucleus, the transport of processed mRNA to the cytosol, and the degradation of mRNA." (Jang 2006)

Steps of the pathway:
- NFKB1 p105 {Ub} => NFKB1 (stimulated by TRAF3:orf3a complex)
- TRAF3:orf3a complex -> NFKB1 p105 {Ub}
- TRAF3:orf3a complex -> ASC (PYCARD) {Ub}
- pro-CASP1 => CASP1 (stimulated by TRAF3:orf3a complex)
- RELA:NFKB1 complex drives transcription or translation of pro-IL1B RNA [nucleus]
- pro-IL1B RNA [nucleus] -> pro-IL1B
- pro-IL1B => IL1B (catalysed by CASP1)
- IL1B -> [Cytokine storm]
- Chloroquine -| pro-IL1B RNA [nucleus]

Gene products (8): TRAF3, NLRP3, RELA, NFKB1, orf3a, IL1B, PYCARD, CASP1

Small molecules: Chloroquine

Linked pathways: Cytokine storm
Diagram labels: Nucleus
References:
- Siu KL et al. (2019) Severe acute respiratory syndrome coronavirus ORF3a protein activates the NLRP3 inflammasome by promoting TRAF3-dependent ubiquitination of ASC. FASEB J. PMID 31034780